MNXR170586: reaction in the MetaNetX namespace

Reaction: reduced [NADPH--hemoprotein reductase] (MNXM1090405) + cortisol (MNXM730404) + O2 (MNXM735438) = oxidized [NADPH--hemoprotein reductase] (MNXM1090406) + 6beta-hydroxycortisol (MNXM745755) + H2O (WATER)
Not balanced or not checked.
Compounds:
- reduced [NADPH--hemoprotein reductase] (MNXM1090405; rheaG:11964)
- cortisol (MNXM730404; chebi:17650), C21H30O5, charge 0, SMILES C[C@]12CCC(=O)C=C1CC[C@@H]1[C@@H]2[C@@H](O)C[C@@]2(C)[C@H]1CC[C@]2(O)C(=O)CO
- O2 (MNXM735438; chebi:15379), O2, charge 0, SMILES O=O
- oxidized [NADPH--hemoprotein reductase] (MNXM1090406; rheaG:11965)
- 6beta-hydroxycortisol (MNXM745755; chebi:139271), C21H30O6, charge 0, SMILES C[C@]12CCC(=O)C=C1[C@H](O)C[C@@H]1[C@@H]2[C@@H](O)C[C@@]2(C)[C@H]1CC[C@]2(O)C(=O)CO
- H2O (WATER; mnx:WATER), H2O, charge 0, SMILES [H]O[H]

The same reaction in each source database:
- Rhea 55828: cortisol + reduced [NADPH--hemoprotein reductase] + O2 = 6beta-hydroxycortisol + oxidized [NADPH--hemoprotein reductase] + H2O + H(+)
